Reaction: 10 malonyl-CoA + 10 H(+) = Tetracenomycin-F2 + 10 CO2 + 10 CoA + 2 H2O
Mass and charge balanced.

The same reaction in each source database:
- KEGG: 10 Malonyl-CoA <=> Tetracenomycin F2 + 10 CoA + 10 CO2 + 2 H2O

Names: malonyl-CoA:acetate malonyltransferase (tetracenomycin-F2-forming); tetracenomycin F2 synthase
EC numbers: 2.3.1.235 (tetracenomycin F2 synthase)
Source identifiers: KEGG R10960
MetaNetX MNXR150963
